Heme O biosynthesis in Francisella tularensis subsp. tularensis (strain SCHU S4 / Schu 4)

Class: Porphyrin-containing compound metabolism

Sub-pathway: heme O from protoheme
Step 1 of 1: Protoheme IX farnesyltransferase, gene cyoE (FTT_0285), UniProt Q5NI07, EC 2.5.1.141
  heme b + (2E,6E)-farnesyl diphosphate + H2O = Fe(II)-heme o + diphosphate [RHEA:28070]
  Location: Cell inner membrane; Multi-pass membrane protein
  Evidence for the pathway: by sequence model
